Schematic model depicting the putative mechanisms involved in the hypoxic regulation of CD36
Hypoxia Up-regulates CD36 Expression and Function via Hypoxia-inducible Factor-1- and Phosphatidylinositol 3-Kinase-dependent Mechanisms. Bupe R. Mwaikambo, et al. J Biol Chem. 2009 Sep 25;284(39):26695-26707. PMC2785357, F9

Schematic model depicting the putative mechanisms involved in the hypoxic regulation of CD36. In the proposed model, generation of ROS by hypoxia stimulates the PI3K/mTOR pathway, leading to accumulation of the CD36 protein with consequent increases in CD36 scavenging and anti-angiogenic activities. Involvement of HIF-1 is proposed via direct or indirect activation by hypoxia, ROS, or the PI3K/mTOR cascade. Once activated, HIF-1 binds to the CD36 promoter to induce CD36 transcription and ultimately protein synthesis. Hypoxia-related lipid peroxidation further generates ligands, such as oxidized lipids, which serve to enhance receptor activation and function.

Text mining of the figure suggests these Homo sapiens genes: MTOR, PIK3CA, PIK3CB, PIK3CD, PIK3CG, PIK3R3, PIK3R4, PIK3R5, PIK3R6, PIK3R1, PIK3R2, CD36, SETD2
